Reactions and enzymes of one metabolic pathway
1. ammonia + AH2 + O2 = NH2OH + A + H2O
   enzyme: ammonia monooxygenase (EC 1.14.99.39)
   note: natural substrates, generic
   ids: MetaCyc AMONITRO-RXN; BRENDA BR49216,BS402419
2. pyruvate + hydroxylamine = pyruvic oxime + H2O
   enzyme: no enzyme assigned
   note: natural substrates
   ids: MetaCyc RXN-3482
3. pyruvic oxime + dioxygen = H+ + pyruvate + nitrite
   enzyme: no enzyme assigned
   note: natural substrates
   ids: MetaCyc RXN-3483
Gene names in square brackets are Swiss-Prot proteins with that EC number.

Pathway: ammonia oxidation III (MetaCyc pathway; reactions matched in BKMS-react)